Pathway: (R)-pantothenate biosynthesis
Organism: Methylorubrum extorquens (strain CM4 / NCIMB 13688) (Methylobacterium extorquens)

Class: Cofactor biosynthesis

Sub-pathway: (R)-pantoate from 3-methyl-2-oxobutanoate
Step 1 of 2: 3-methyl-2-oxobutanoate hydroxymethyltransferase, gene panB (Mchl_2108), UniProt B7KWY8, EC 2.1.2.11
  (6R)-5,10-methylene-5,6,7,8-tetrahydrofolate + 3-methyl-2-oxobutanoate + H2O = 2-dehydropantoate + (6S)-5,6,7,8-tetrahydrofolate [RHEA:11824]
  Cofactors: Mg(2+)
  Location: Cytoplasm
  Function: Catalyzes the reversible reaction in which hydroxymethyl group from 5,10-methylenetetrahydrofolate is transferred onto alpha-ketoisovalerate to form ketopantoate.
  Evidence for the pathway: by sequence model
